Curated chemical-gene interactions, Comparative Toxicogenomics Database
Organism: Micropogonias undulatus

Interactions in context:
- the compound inhibits the reaction [Oxygen deficiency results in increased expression of EPAS1 mRNA] (PMID 22815834)
- the compound inhibits the reaction [Oxygen deficiency results in increased expression of IL1B mRNA] (PMID 22815834)
- the compound inhibits the reaction [Oxygen deficiency results in increased expression of NOS3 protein] (PMID 22815834)

Compound: Vitamin E (MeSH D014810)
